30S ribosomal protein S7 (rpsG, b3341, UniProt P02359)

Organism: Escherichia coli K-12 MG1655
General function: translation
Specific function: One of the primary rRNA binding proteins, it binds directly to 16S rRNA where it nucleates assembly of the head domain of the 30S subunit. Is located at the subunit interface close to the decoding center, where it has been shown to contact mRNA. Has been shown to contact tRNA in both the P and E sites; it probably blocks exit of the E site tRNA.Protein S7 is also a translational repressor protein; it regulates the expression of the str operon members to different degrees by binding to its mRNA.

Gene Ontology:
Function: cytosolic small ribosomal subunit; membrane; mRNA binding; negative regulation of translation; ribosomal small subunit assembly; rRNA binding; structural constituent of ribosome; translation; tRNA binding